MNXR142767: DM hcarn

Reaction: L-homocarnosine (MNXM56612) [side 1] = L-homocarnosine (MNXM56612) [side 2]
Mass and charge balanced. Transport between compartments.
Compounds:
- L-homocarnosine (MNXM56612; chebi:143075), C10H16N4O3, charge 0, SMILES [NH3+]CCCC(=O)N[C@@H](CC1=CNC=N1)C(=O)[O-]

The same reaction in each source database:
- BiGG DM_hcarn_c (DM hcarn): Homocarnosine [model boundary] = Homocarnosine [cytosol]
- BiGG EX_hmcarn_e (Exchange of Homocarnosine): Homocarnosine [model boundary] = Homocarnosine [extracellular]
